MNXR158207: Metabolism (Formation/Degradation) of HisLysGlu

Reaction: L-histidine + L-lysine + L-glutamate = Histidyl-Lysyl-Glutamate + 2 H2O
Mass and charge balanced.

The same reaction in each source database:
- BiGG HISLYSGLUr (Metabolism (Formation/Degradation) of HisLysGlu): L-Glutamate + L-Histidine + L-Lysine = 2 H2O H2O + Histidyl-Lysyl-Glutamate
- VMH HISLYSGLUr: 2 Water + Histidyl-Lysyl-Glutamate => L-glutamate + L-lysine + L-histidine
